Regulon: PyrR regulon
Organism: Corynebacterium jeikeium K411
Source: RegPrecise 3
Regulator type: RNA regulatory element
Size: 6 genes in 1 operons
Method: comparative genomics reconstruction; positions are relative to the first gene's start codon
Biological process: Pyrimidine metabolism
Effector: PyrR
Regulator family: RF00515
Regulog: PyrR - Corynebacteriaceae

Regulated operons:
- pyrR-pyrB-pyrC-carA-carB-pyrF. Element: GACATCCTTTAACGG... at -46 (score 20.3). Genes: pyrR (jk1026): Uracil phosphoribosyltransferase (EC 2.4.2.9) / Pyrimidine operon regulatory protein PyrR; pyrB (jk1025): Aspartate carbamoyltransferase (EC 2.1.3.2); pyrC (jk1024): Dihydroorotase (EC 3.5.2.3); carA (jk1023): Carbamoyl-phosphate synthase small chain (EC 6.3.5.5); carB (jk1022): Carbamoyl-phosphate synthase large chain (EC 6.3.5.5); pyrF (jk1021): Orotidine 5'-phosphate decarboxylase (EC 4.1.1.23).
